Automatic matches of the figure's words to Homo sapiens gene names (unchecked): AR, APC, CHAT, TNF
Automatic matches of the figure's words to Mus musculus gene names (unchecked): Ar, Apc, Chat, Tnf

Caption: The cholinergic anti-inflammatory pathway depicted. Scheme of the vagus nerve interacting with immune activation at multiple levels following ingestion, infection, and trauma. (1) During digestion, the commensal flora and dietary components activate the sensory afferent vagus nerve, which will transmit the information to the brain. In return, the brain may activate the efferent vagus nerve to modulate gastrointestinal macrophages. (2) The efferent vagus nerve also modulates systemic inflammatory responses through a mechanism involving an intact spleen. Upon infection or trauma, bacterial components or intracellular mediators (HMGB1, heat shock proteins, etc.) activate macrophages to produce proinflammatory cytokines. (3) This will trigger afferent vagus nerve signaling. (4) Central activation of vagal efferent pathways which lead to release of acetylcholine (ACh) and relay on peripheral ganglia to stimulate adrenergic transmitter release (in the spleen) to act on aplenic antigen presenting cells and macrophages. Recent data indicate the generation of ChAT-positive ACh producing immune cells (see text). Interrogation marks indicate that, although macrophages are found in the proximity of cholinergic fibers in the spleen and the intestine, there is currently no evidence demonstrating that parasympathetic neurons, indeed, innervate immune cells in the gut wall. HMGB1: high-mobility group box 1.
Paper: The Gut's Little Brain in Control of Intestinal Immunity. Wouter J. de Jonge. ISRN Gastroenterol. 2013;2013:630159. PMC3649343, F1
Pathway figure: The cholinergic anti-inflammatory pathway depicted
